Glycerol degradation via glycerol kinase pathway in Macaca fascicularis (Crab-eating macaque) (Cynomolgus monkey)

Class: Polyol metabolism

Sub-pathway: sn-glycerol 3-phosphate from glycerol
Step 1 of 1: Glycerol kinase 2, gene GK2, UniProt Q4R4D5, EC 2.7.1.30
  glycerol + ATP => sn-glycerol 3-phosphate + ADP + H(+) [RHEA:21644]
  Location: Mitochondrion outer membrane; Single-pass type IV membrane protein. Cytoplasm
  Function: Key enzyme in the regulation of glycerol uptake and metabolism. Essential for male fertility and sperm mitochondrial sheath formation (By similarity). Required for proper arrangement of crescent-like mitochondria to form the mitochondrial sheath during spermatogenesis (By similarity). Can induce mitochondrial clustering through interactions with PLD6 and up-regulation of phosphatidic acid synthesis in the mitochondria (By similarity).

Sub-pathway: glycerone phosphate from sn-glycerol 3-phosphate (aerobic route)
Step 1 of 1: Glycerol-3-phosphate dehydrogenase, mitochondrial, gene GPD2, UniProt Q4R755, EC 1.1.5.3
  a quinone + sn-glycerol 3-phosphate => dihydroxyacetone phosphate + a quinol [RHEA:18977]
  Cofactors: FAD
  Regulation: Calcium-binding enhance the activity of the enzyme.
  Location: Mitochondrion
